Hydroxymethylnicotinamide
KEGG drug D08051
Also called: Cholamid (TN); Nikoform (TN)

## Properties
  Formula: C7H8N2O2
  Exact mass: 152.0586
  Mol weight: 152.15

## Efficacy
  Choleretic

## Cross-references
  CAS: 3569-99-1
  PubChem: 96024744
  LigandBox: D08051
  NIKKAJI: J8.158B
